Organism: Homo sapiens

Receptors in cell-cell communication lists:
1. PRND (Prion-like protein doppel): listed by Baccin 2019 (via LIANA); most lists have ligand and receptor the other way round

Ligand: RPSA
Protein name: Small ribosomal subunit protein uS2